Candidate Homo sapiens genes, from OCR of the figure and alias matching: MPL, EPO, JAK1
Candidate Mus musculus genes, from OCR of the figure and alias matching: Mpl, Epo, Jak1, ras

Caption: JAK kinases are associated with and mediate signaling via EPO and MPL receptors. Mutated JAK2 and CALR activate cell proliferation via the JAK-STAT and RAS-RAF-MAPK pathways leading to proliferation of hematopoietic cells. JAK-STAT pathway activation can be inhibited by the JAK1/2 inhibitor ruxolitinib at the level of the EPO and MPL receptor. IFNs have been associated with a variety of mechanisms of action which are not fully elucidated to date. IFN has been associated with immunomodulatory effects, stimulation of HSC differentiation and apoptosis. Epigenetic processes such as DNA methylation and histone (de)acetylation can be targeted by HDAC inhibitors (e.g. vorinostat and givinostat), the LSD1 inhibitor IMG-7289, and hypomethylating agents. Navitoclax inhibits anti-apoptotic signaling via BCL-2 and has been successfully tested in myelofibrosis patients but not ET or PV.
Paper: Novel and combination therapies for polycythemia vera and essential thrombocythemia: the dawn of a new era. Jan Philipp Bewersdorf, et al. Expert Rev Hematol. ;13(11):1189-1199. PMC7722191, F1
Pathway figure: Action of novel therapies in ET and PV
